Coproporphyrin I
KEGG compound C05769

Properties:
  Formula: C36H38N4O8
  Exact mass: 654.2690
  Mol weight: 654.71

Reactions:
  Coproporphyrinogen I + Acceptor <=> Coproporphyrin I + Reduced acceptor + 6 H+ (R04973)

Pathways:
  Porphyrin metabolism (map00860)
  Metabolic pathways (map01100)
  Biosynthesis of secondary metabolites (map01110)

Cross-references:
  CAS: 531-14-6
  PubChem: 8064
  ChEBI: 28421
  J-GLOBAL: J14.377D
